TCF7L2: pathway-derived functional interactions
Reactome functional interaction network. Organism: Homo sapiens.

TCF7L2 acts on [activation, same complex, shared input] VENTX.
TCF7L2 acts on [catalysis, expression control, shared input] CCND1.
TCF7L2 acts on [catalysis, same complex, shared input] TBXT.
TCF7L2 acts on [catalysis, shared input] AXIN1, EN1, EN2, MMP7, MYC, MYCL, MYCN, PPARD.
TCF7L2 acts on [catalysis] H3-4, H4C1.
TCF7L2 acts on [expression control, same complex, same reaction, shared input] HDAC1, TLE3.
TCF7L2 acts on [expression control, same complex, shared input] SMAD3.
TCF7L2 acts on [expression control, shared input] TCF7.
TCF7L2 acts on [expression control] ACVR1C, AGO2, AGT, AHI1, AJUBA, AKT2, ALDH1A2, AMOTL2, ANTXR1, APOA2, ASPSCR1, ATF2, ATOH8, AXIN2, BHLHE40, BIRC6, BRCA1, CBX5, CCDC88A, CDK12, CDK5, CNOT1, CSNK1A1, CTCFL, CYB5R4, DDX5, DEAF1, DKK1, EEF1D, EGR3, EIF2B4, ETV4, EZH2, FNIP1, FOXA1, FZD2, GATA1, GDF15, GIP, H1-3, H1-4, HCFC1, HES1, HIVEP1, HNF4A, HOXB9, ID1, IGFBP1, IL1R1, IRF2BP2, KDM1A, KDM5B, KLF1, KLF10, LATS1, MAGEA12, MAGEA2, MAGEA3, MAGEB1, MAGEB2, MAGED2, MBD1, MC1R, MDM4, MLLT6, MNT, MRTFA, NACC1, NELFCD, NFE2, NFE2L2, NFKBIA, NKD1, NODAL, NOP53, NOSTRIN, NOTCH3, NOTUM, NR0B2, NR1D1, NR4A1, NR4A2, NSD2, PPID, PRKAR1A, PRKCB, RHOXF2, RHOXF2B, RRP1B, S100A10, SHC1, SMAD6, SMURF2, SMYD2, SMYD3, SP5, SP8, SP9, SRC, STAT5A, STAT5B, SUDS3, SUPT4H1, TAF9, TCEA1, TGFBR2, TGIF1, THAP1, TIAL1, TMEM126B, WDTC1, YAF2, YAP1, ZFHX3, ZKSCAN5, ZMIZ1, ZNF142, ZNF175, ZNF217, ZNF292, ZNF460, ZNF503, ZNF563, ZNF587, ZNF595, ZNF703, ZNF775, ZNF805, ZNF823, ZNF827, ZNRF3, ZSCAN9.
TCF7L2 acts on and is acted on by [catalysis, shared input] TCF7L1.
TCF7L2 inhibits (-) and is acted on by [catalysis, inhibition, same complex, shared input] CTNNB1, EP300.
TCF7L2 is acted on by [catalysis, same complex, shared input] ARID1A, BCL9, CREBBP, EP400, HELLS, HLTF, PYGO1, PYGO2, SMAD1, SMAD4, SMARCA1, SMARCA2, SMARCA4, SMARCA5, SMARCAL1, SMARCB1, SMARCC1, SMARCC2, SMARCD1, SMARCD2, SMARCD3, SMARCE1, SRCAP.
TCF7L2 is acted on by [catalysis, same reaction, shared input] LEF1.
TCF7L2 is acted on by [expression control] HOXB13.
TCF7L2 is functionally linked, without direction, to [catalysis, inhibition] NLK.
TCF7L2 is functionally linked, without direction, to [same complex, same reaction, shared input] CTBP1, HINT1, KLF4, MIXL1, RUNX3, SIN3A, TLE1, TLE2, TLE4.
TCF7L2 is functionally linked, without direction, to [same complex, shared input] ADCY7, APC, ASH2L, BCL9L, BTRC, CDC73, CUL1, DVL3, EOMES, FOS, FOXA2, GATA4, GATA6, HBP1, HDAC2, JUN, KAT5, KMT2D, LEO1, MEN1, RBBP5, RUVBL1, RUVBL2, SKP1, SMAD2, SOX13, SOX17, SOX4, TERT, TNIK, TRRAP.
TCF7L2 is functionally linked, without direction, to [same complex] TBL1X, TBL1XR1.
TCF7L2 is functionally linked, without direction, to [same reaction] CDX2, MITF, PAX6.
TCF7L2 is functionally linked, without direction, to [shared input] AR, NCOA2.